Reaction: UDP + Triglucosyl-1,2 diisohexadecanoylglycerol = UDP-alpha-D-glucose + Diglucosyl-1,2 diisohexadecanoylglycerol
Not balanced or not checked.
Compounds:
- UDP (MNXM1102128; chebi:58223), C9H11N2O12P2, charge -3, SMILES O=C1C=CN([C@@H]2O[C@H](COP(=O)([O-])OP(=O)([O-])[O-])[C@@H](O)[C@H]2O)C(=O)N1
- Triglucosyl-1,2 diisohexadecanoylglycerol (MNXM9175; seedM:cpd15715)
- UDP-alpha-D-glucose (MNXM1364019; chebi:58885), C15H22N2O17P2, charge -2, SMILES O=C1C=CN([C@@H]2O[C@H](COP(=O)([O-])OP(=O)([O-])O[C@H]3O[C@H](CO)[C@@H](O)[C@H](O)[C@H]3O)[C@@H](O)[C@H]2O)C(=O)N1
- Diglucosyl-1,2 diisohexadecanoylglycerol (MNXM6243; seedM:cpd15736)

The same reaction in each source database:
- ModelSEED: UDP-glucose + Diglucosyl-1,2 diisohexadecanoylglycerol = UDP + Triglucosyl-1,2 diisohexadecanoylglycerol

Names: isohexadecanoyl-UDP-glucosyltransferase (triglucosyl)

Source identifiers: ModelSEED rxn10252
MetaNetX MNXR144699
